Text mining of the figure suggests these Homo sapiens genes: RCC1, RAN, RANGAP1
Text mining of the figure suggests these Mus musculus genes: Rcc1, Ran, Rangap1

Caption: A. Depiction of the basic structure of the NPC. Cytoplasmic filaments and the nuclear basket extend into the cytoplasm and nucleoplasm respectively, while transmembrane Nups anchor the NPC to the nuclear envelope. The central channel is rich in FG-Nups, that form a selectivity filter to prevent the unregulated passage of large proteins (i.e. ~>40kDa) though the pore. The LINC complex is tightly associated with the nuclear pore and connects the nuclear lamina with the cytoskeleton. B. Representation of the NCT pathway. Importins bind to their cargo and facilitate movement through the NPC. In the nucleoplasm, Ran-GTP either binds to importins to trigger the release of the cargo, or to the exportin-cargo complex, facilitating its transport through the nuclear pore to the cytoplasm. RanGAP1 then hydrolyzes Ran-GTP to Ran-GDP and triggers the release of the cargo into the cytoplasm. RCC1 restores the GTP-bound state of Ran in the nucleoplasm, resetting the cycle.
Paper: Traffic jam at the nuclear pore: all roads lead to nucleocytoplasmic transport defects in ALS/FTD. Claudia Fallini, et al. Neurobiol Dis. ;140:104835-104835. PMC7253339, F1
Pathway figure: NPC and associated factors
